ARF-NPM (CDKN2A(ARF)-NPM1)
Signalling relations curated in SPIKE. Organism: Homo sapiens.
Located in the nucleolus

NATURE REVIEWS CANCER 6. 2006. pp 663

Complex with members: NPM1, CDKN2A